Data on one enzyme class from the literature (BRENDA) (part 2 of 2)
Reaction: ATP + H2O + mitochondrial-protein[side 1] = ADP + phosphate + mitochondrial-protein[side 2]
Natural substrates and products in Homo sapiens: ATP + H2O => ADP + phosphate [Bhangoo 2007]; ATP + H2O -> ADP + phosphate (Hsp70 escort proteins are essential for maintaining the function of yeast mitochondrial hsp70 molecular chaperones(mtHsp70)) [Zhai 2008]; ATP + H2O -> ADP + phosphate (mtHsp70 exhibits limited solubility due to aggregation mediated by its ATPase domain, residues 47-440, but human escort protein Hep directly enhances chaperone solubility through interactions with this domain) [Zhai 2008]; escort proteins regulate the catalytic activity and solubility of their cognate chaperones, and both forms of regulation arise from interactions with the mtHsp70 ATPase domain, residues 47-440 [Zhai 2008]; ATP + H2O -> ADP + phosphate [Yamano 2008]; newly synthesized mitochondrial precursor proteins have to become unfolded by the mitochondrial Hsp70 import motor to cross the mitochondrial membranes, unfolding mechanism, overview [Yamano 2008]; ATP + H2O + heat shock protein 70[side 1] -> ADP + phosphate + heat shock protein 70[side 2] [Yanoma 2017]
Substrates and products in Homo sapiens: ATP + H2O -> ADP + phosphate (several rounds of ATP-dependent binding to and release from mtHsp70 lead to complete translocation of polypeptides into the mitochondrial matrix) [Mokranjac 2005a]; ATP + H2O -> ADP + phosphate (human mtHsp70 exhibits limited solubility due to aggregation mediated by its ATPase domain and show that human Hep directly enhances chaperone solubility through interactions with this domain) [Zhai 2008]; ATP + H2O -> ADP + phosphate (the human escort protein Hep binds to the ATPase domain, residues 47-440, of mitochondrial Hsp70 and regulates ATP hydrolysis) [Zhai 2008]; ATP + H2O -> ADP + phosphate (binding of the client proteins to the SBD, substrate binding domain of the mtHsp70 brings a global change in the ATPase domain, thus enhancing the rate of ATP hydrolysis of Hsp70) [Goswami 2010]
Cofactors in Homo sapiens: ATP [Zhai 2008]
Activators (+) in Homo sapiens: TIM14 (stimulates) [Mokranjac 2005a]; Hsp40-related J domain protein DJA1 [Bhangoo 2007]; Hsp40-related J domain protein DJA2 [Bhangoo 2007]; Hsp40-related J domain protein DJA4 [Bhangoo 2007]; human escort protein (Hep, stimulates the activity of mtHsp70 49fold, and also 11.5fold the activity of the isolated ATPase domain. Hep binding to full-length mtHsp70 and its isolated ATPase domain is strongest in the absence of nucleotides) [Zhai 2008]; GrpEL1 (the proposed nucleotide exchange factor of the human mtHsp70 machine. To access the nucleotide relase of human GrpEL1, a single turnover ATPase assay is performed to monitor the hydrolysis of the prebound mtHsp70-ATP complex of the wild-type protein in the presence of GrpEL1. Human GrpEL1 shows robust nucleotide exchange activity in the presence of excess unlabeled ATP, thus inhibiting the maximum ATP hydrolysis of wild-type mtHsp70) [Goswami 2010]; human Hsp70 escort protein (human Hsp70 escort protein (Hep) possesses the unique ability to stimulate the ATPase activity of mtHsp70 as well as to prevent the aggregation of unfolded client proteins similar to J-proteins) [Goswami 2010]; J-protein (J-protein splice hTid-1L, larger isoform and hTid-1S, smaller isoform. At a morlar ratio of mtHsp70 to J-protein, a 3.2fold stimulation is observed with hTid-1L for wild-type protein. hTid-1S shows an 11fold stimulation for wild-type mtHp70) [Goswami 2010]
Inhibitors (-) in Homo sapiens: the presequence-cleaved mature forms of the recombinant fusion proteins with a 50 or 60 residue spacer sequence are proteinase K-resistant, whereas those with a 70 or 80 residue spacer sequence are proteinase K-sensitive [Yamano 2008]
kcat in Homo sapiens: 0.00068 s-1 for ATP (pH 7.5, 25°C, full-length mtHsp70 in absence of Hep) [Zhai 2008]
Function in Homo sapiens: physiological function (the protein transports heat shock protein 70 into the nucleus to protect cellular homeostasis against heat shock) [Yanoma 2017]
Localisation in Homo sapiens: membrane (matrix) [Mokranjac 2005a]; mitochondrial outer membrane [Bhangoo 2007]; mitochondrion [Zhai 2008]; mitochondrion (in vitro import of the fusion proteins depends on Gly repeat lengths and folded mature domains. Presequence and Gly repeat function as an mtHsp70 binding site and mtHsp70 avoidance segment, respectively) [Yamano 2008]; mitochondrion (to study the biochemical functions the components of the mtHsp70 machinery, Hsp70, J-protein, GrpE, and Hep are reconstituted) [Goswami 2010]; nucleus [Yanoma 2017]
Source tissue in Homo sapiens: fibroblast (TIG-1 cell, overexpression of mortalin extends the in vitro lifespan of the fibroblasts) [Wadhwa 2005]; NARF cell, stably transfected with isopropyl beta-D-thiogalactoside-inducible p14ARF [Wadhwa 2005]; osteosarcoma cell line [Wadhwa 2005]; U2-OS cell [Wadhwa 2005]; gastric cancer cell [Yanoma 2017]; KATO-III cell [Yanoma 2017]; MKN-45 cell [Yanoma 2017]; MKN-7 cell [Yanoma 2017]; MKN-74 cell [Yanoma 2017]
Variants in Homo sapiens: recombinant GST-tagged mortalin/mtHsp70 deletion mutants, which demonstrate binding of mortalin via its N-terminal region [Wadhwa 2005]; construction of fusion proteins consisting of a mitochondrial presequence containing the first mtHsp70 binding site, a spacer sequence containing an Hsp70 avoidance segment followed by the second mtHsp70 binding site, and different folded mature domains. Analysis of the dependence of the import rates of those fusion proteins on the lengths of Hsp70 avoidance segments, overview. Import of radiolabeled fusion proteins into isolated Saccharomyces cerevisiae mitochondria [Yamano 2008]; Y196A/N198A/D199A (YND mutant, shows 3fold elevated basal activity in comparison with wild-type. The mutant also shows a significant decrease in Hsp70 escort protein Hep stimulation as in comparison to the wild-type protein. The YND mutant also exhibits a decreased stimulation of the J-protein splice variant hTid-1S in comparison of the wild-type further supporting the mutually exclusive nature of Hep and J-protein interaction at the ATPase domain of human mtHsp70) [Goswami 2010]
Subunits in Homo sapiens: dimer (full-legth enzyme in presence of ADP, SDS-PAGE) [Zhai 2008]; monomer (1 * 81000, full-length enzyme in absence of ADP) [Zhai 2008]; monomer (1 * 86000, full-legth enzyme in presence of ADP, SDS-PAGE) [Zhai 2008]; in absence of nucleotides, Hsp70 also forms oligomeric aggregates of high molecular weight [Zhai 2008]
Molecular weight in Homo sapiens: 70800 Da [Bhangoo 2007]; 81000 Da (1 * 81000, full-length enzyme in absence of ADP) [Zhai 2008]; 86000 Da (1 * 86000, full-legth enzyme in presence of ADP, SDS-PAGE) [Zhai 2008]
pH optimum in Homo sapiens: 7.5 (assay at) [Zhai 2008]; 7.5 (assay at, single turnover ATPase assay) [Goswami 2010]
Temperature optimum in Homo sapiens: 30 °C (ATPase activity assay) [Bhangoo 2007]; 25 °C (assay at) [Zhai 2008]; 25 °C (assay at, single turnover ATPase assay) [Goswami 2010]
Storage in Homo sapiens: mtHsp70 and Hsp70 ATPase domain remain soluble in the absence of Hep and nucleotides when stored in Tris at pH 8.0. In the case of the ATPase domain, the protein remains soluble at concentrations as high as 0.2 mM even when stored for 24 h at room temperature. However, the mtHsp70 ATPase domain could not be stably stored at high concentrations for a similar period of time in buffers having pH values more closely resembling the physiological environment within Escherichia coli where these proteins are overexpressed, unless it is incubated with equimolar Hep [Zhai 2008]
Cloning in Homo sapiens: the sequence encoding human Hsc70 is inserted into the pProExHTa vector [Bhangoo 2007]; expression of mtHsp70 and its isolated ATPase domain, as well as the ATPase fused to the peptide-binding domain of HscA, in Escherichia coli as insoluble proteins [Zhai 2008]; HEK-293 cells are transiently transfected with pHep-EGFP, expression of C-terminally His-tagged Hsp70 without its N-terminal mitochondrial targeting sequence in Escherichia coli, the enzyme is insoluble in absence of human escort protein Hep, also as isolated ATPase domain and a chimera having this domain fused to the peptide-binding domain of HscA, a soluble monomeric chaperone [Zhai 2008]; for purification of the His-tagged human mtHsp70, coexpression is carried out with yeast Hsp70 escort protein Hep in Escherichia coli BL21(DE3) [Goswami 2010]
Purification in Homo sapiens: purified on nickel-Sepharose, by ion exchange on a Mono Q column, and by gel filtration [Bhangoo 2007]; recombinant His-tagged full-length enzyme and isolated ATPase domain from Escherichia coli by nickel affinity chromatography, ammonium sulfate fractionation, anion exchange chromatography, and gel filtration [Zhai 2008]; recombinant His-tagged mtHsp70 [Goswami 2010]
Application in Homo sapiens: medicine (in vivo binding of mortalin/mtHsp70 with HSP60, involvment in tumorigenesis, functional distinction in pathways involved in senescence) [Wadhwa 2005]; TIM44 binds to the peptide-binding domain of Hsp70 and thereby recruits it to the outlet of the translocation pore, so that mtHsp70 can bind to the incoming polypeptide chain as soon as it emerges from the channel [Mokranjac 2005a]
Natural substrates and products in Arabidopsis thaliana: ATP + H2O + mitochondrial-protein[side 1] -> ADP + phosphate + mitochondrial-protein[side 2] [Nickel 2019]
Substrates and products in Arabidopsis thaliana: ATP + H2O + heat shock protein 90[side 1] -> ADP + phosphate + heat shock protein 90[side 2] [Nickel 2019]; ATP + H2O + mitochondrial preprotein pFAD[side 1] -> ADP + phosphate + mitochondrial preprotein pFAD[side 2] [Nickel 2019]
Expression in Arabidopsis thaliana: expression patterns for cpHsc70-1 and cpHsc70-2 genes analyzed using the GUS (beta-gucuronidase) reporter gene. High Expression determined throughout seedlings, in all tissues of mature plants, unaltered in the drak or low light. Both genes are ubiquitously expressed at high levels, cpHsc70-1 slightly higher than cpHsc70-2, especially in roots [Latijnhouwers 2010]
Localisation in Arabidopsis thaliana: chloroplast (cpHsc70-1 and cpHsc70-2 are highly conserved proteins, imported into chloroplasts, analyzed by fluorescence microscopy) [Latijnhouwers 2010]; chloroplast stroma (YFP-fusion proteins of cpHsc70-1 and cpHsc70-2 are predominantly stromal, analyzed by fluorescence microscopy) [Latijnhouwers 2010]; thylakoid membrane (low level, analyzed by fluorescence microscopy) [Latijnhouwers 2010]
Post-translational modification in Arabidopsis thaliana: phosphoprotein (the enzyme is phosphorylated within the TPR domain at position S568. Phosphorylation of the enzyme has a negative regulatory effect on protein import) [Nickel 2019]
Variants in Arabidopsis thaliana: a T-DNA insertion line for cpHsc70-1 DELTAcpHsc70-1 has variegated cotyledons, malformed leaves, growth retardation, impaired root growth and sensitivity to heat shock treatment. In addition, under stress conditions, the mutant exhibits unusual sepals, and malformed flowers [Latijnhouwers 2010]; cpHsc70-1/cpHsc70-2 double mutants are lethal [Latijnhouwers 2010]
pH optimum in Arabidopsis thaliana: 7.5 (assay at) [Latijnhouwers 2010]
Temperature optimum in Arabidopsis thaliana: 25 °C (assay at) [Latijnhouwers 2010]
Crystal structure in Arabidopsis thaliana: in complex with the Hsp90, sitting drop vapor diffusion method, using 0.1 M citric acid, pH 3.5, 25% (w/v) PEG 3350 [Nickel 2019]
Cloning in Arabidopsis thaliana: cpHsc70-1 and cpHsc70-2 cDNAs are PCR amplified and cloned into NdeI and XhoI sites of pET28a and introduced into Escherichia coli BL21(DE3) [Latijnhouwers 2010]
Purification in Arabidopsis thaliana: recombinant protein [Latijnhouwers 2010]
Natural substrates and products in Rattus norvegicus: ATP + H2O => ADP + phosphate [Bhangoo 2007]
Activators (+) in Rattus norvegicus: Hsp40-related J domain protein DJA1 [Bhangoo 2007]; Hsp40-related J domain protein DJA2 [Bhangoo 2007]; Hsp40-related J domain protein DJA4 [Bhangoo 2007]
Localisation in Rattus norvegicus: mitochondrial outer membrane [Bhangoo 2007]
Temperature optimum in Rattus norvegicus: 30 °C (ATPase activity assay) [Bhangoo 2007]
Cloning in Rattus norvegicus: the sequence encoding rat Hsc70 is inserted into the pET11a vector [Bhangoo 2007]
Purification in Rattus norvegicus: purified on nickel-Sepharose, by ion exchange on a Mono Q column, and by gel filtration [Bhangoo 2007]
Localisation in Escherichia coli: after expression in yeast, enzyme with presequence of ATPase subunit 9 of Neurospora crassa is targeted to the matrix of mitochondria and interacts in ATP-independent manner with Tim44 [Moro 2002]
Variants in Escherichia coli: construction of chimera of protein with yeast mtHsp70, alpha-helices A and B of the peptide binding domain of mtHsp70 are required to transmit the nucleotide state of the ATPase domain to the peptide domain in yeast mitochondria [Moro 2002]
Subunits in Escherichia coli: DnaK comprises two main domains: a 44-kDa N-terminal nucleotide-binding domain that contains ATPase activity, and a 25-kDa substrate-binding domain that harbors the substrate-binding site. NMR structure determination and analysis of wild-type,full-length DnaK, complexed with the peptide NRLLLTG and with ADP, using NMR residual dipolar coupling and spin labeling methods in aqueous solution based on available crystal structures of the domains, overview [Bertelsen 2009]
Activators (+) in Mus musculus: H2O2 (stimulates association of mtHsp70 with wild-type DJ-1) [Li 2005]
Localisation in Mus musculus: mitochondrion [Li 2005]
Source tissue in Mus musculus: NIH-3T3 cell [Li 2005]
Application in Mus musculus: medicine (mtHsp70 forms complexes with wild-type DJ-1 and its mutants, DJ-1 is an oncogene and causative gene for familial form of the Parkinson's disease, translocation of DJ-1 to mitochondria after oxidative stress is carried out in association with chaperones like mtHsp70) [Li 2005]
Natural substrates and products in Neurospora crassa: ATP + H2O + protein/out => ADP + phosphate + protein/in (mitochondrial preproteins synthesized in the cytosol are imported through the mitochondrial outer membrane by the translocase of the outer mitochondrial membrane, TOM, complex) [Sherman 2006]
Localisation in Neurospora crassa: mitochondrial outer membrane [Sherman 2006]
Substrates and products in Chlorocebus aethiops: ATP + H2O -> ADP + phosphate (ATP hydrolysis needed by Bcl-2 associated athanogene 1M (Bag-1M), which interacts with the ATPase domain of Hsp70 to modulate the release of the substrate from Hsp70. ATP hydrolysis enhances Bag-1M-mediated inhibition of the DNA binding by the glucocorticoid receptor GR) [Hong 2009]
Source tissue in Chlorocebus aethiops: COS-7 cell [Hong 2009]
Localisation in Giardia intestinalis: mitosomes, despite their advanced state of reductive evolution have retained vestiges of presequence-dependent and -independent protein import pathways akin to those that operate in mammalian mitochondria. Targeting mtHsp70 into mitosomes no longer requires cleavable presequences, a derived feature from their mitochondrial homologues [Regoes 2005]
Crystal structure in Bos taurus: study of the structural interactions of Hsc70 ATPase domains with four different NEFs (nucleotide exchange factors) using PDB-ID: 1HPM. Two classes of key residues are distinguished in the domain: highly conserved residues involved in the nucleotide binding and not conserved but co-evolved and highly mobile residues, engaged in specific interactions with NEFs, i.e. N57, R258, R262, E283, And D285. Functional variability accompanied by structural variability at the co-chaperone binding sites and conservation/robustness both in terms of sequence and structural dynamics at the nucleotide binding sites are evolutionary optimized and is essential for adapting to interactions with differnent cofactors while meintaining ATPase activity [Liu 2010]
Substrates and products in Saccharomyces cerevisiae PK81: ATP + H2O -> ADP + phosphate (ATP appears more favourable for mtHsp70 binding to GST-Tim15 than ADP, ruling out that GST-Tim15 is non-specifically trapped by mtHsp70 as an unfolded chaperone substrate) [Yamamoto 2005]

Enzyme: EC 7.4.2.3: mitochondrial protein-transporting ATPase.
Protein in Homo sapiens: studied in [Wadhwa 2005, Mokranjac 2005a, Zhai 2008, Yamano 2008, Yanoma 2017]; HSPA8 (P11142) [Bhangoo 2007]; the mitochondrial heat shock protein 70, mtHsp70 machinery components are highly conserved among eukaryotes, including humans [Goswami 2010]
Names used in Homo sapiens: mitochondrial hsp70 [Wadhwa 2005, Zhai 2008, Yamano 2008]; mortalin/mtHsp70 [Wadhwa 2005]; mitochondrial heat-shock protein 70 [Mokranjac 2005a]; mtHSP70 [Mokranjac 2005a, Zhai 2008, Yamano 2008, Goswami 2010]; Hsc70 ATPase [Bhangoo 2007]; mitochondrial protein-transporting ATPase [Bhangoo 2007]; TOM protein complex [Bhangoo 2007]; translocase of the mitochondrial outer membrane [Bhangoo 2007]; Hsp70 [Zhai 2008]; mtHsp70-ATP complex [Goswami 2010]; HIKESHI [Yanoma 2017]
Protein in Arabidopsis thaliana: studied in [Latijnhouwers 2010, Nickel 2019]
Names used in Arabidopsis thaliana: cpHsc70-1 (highly conserved, imported into chloroplasts) [Latijnhouwers 2010]; cpHsc70-2 (highly conserved, imported into chloroplasts) [Latijnhouwers 2010]; OM64 [Nickel 2019]
Protein in Rattus norvegicus: studied in [Bhangoo 2007]
Names used in Rattus norvegicus: Hsc70 ATPase [Bhangoo 2007]; mitochondrial protein-transporting ATPase [Bhangoo 2007]; TOM protein complex [Bhangoo 2007]; translocase of the mitochondrial outer membrane [Bhangoo 2007]
Protein in Escherichia coli: expressed in Saccharomyces cerevisiae [Moro 2002]; studied in [Bertelsen 2009]
Names used in Escherichia coli: DnaK [Moro 2002]; DnaK chaperone [Bertelsen 2009]; Hsp70 chaperone [Bertelsen 2009]
Protein in Mus musculus: studied in [Li 2005]
Names used in Mus musculus: mitochondrial hsp70 [Li 2005]; mtHSP70 [Li 2005]
Protein in Neurospora crassa: studied in [Sherman 2006]
Names used in Neurospora crassa: mitochondrial protein-transporting ATPase [Sherman 2006]; TOM complex (the core complex contains five different subunits, Tom40, Tom22, Tom7, Tom6, Tom5) [Sherman 2006]
Protein in Chlorocebus aethiops: African green monkey [Hong 2009]
Names used in Chlorocebus aethiops: Hsp70 [Hong 2009]
Protein in Giardia intestinalis: studied in [Regoes 2005]
Names used in Giardia intestinalis: mtHSP70 [Regoes 2005]
Protein in Bos taurus: studied in [Liu 2010]
Names used in Bos taurus: HSP70 ATPase [Liu 2010]
Protein in Saccharomyces cerevisiae PK81: and strains PK82 and PK83 [Yamamoto 2005]
Protein in Saccharomyces cerevisiae YPH499: studied in [Mokranjac 2006]
Protein in Giardia intestinalis WB / CC 30957: studied in [Regoes 2005]
Protein in Saccharomyces cerevisiae BY4743: studied in [Meier 2005]

References:
[Moro 2002] Moro, F.; Okamoto, K.; Donzeau, M.; Neupert, W.; Brunner, M. Mitochondrial protein import: Molecular basis of the ATP-dependent interaction of MtHsp70 with Tim44 (2002), J. Biol. Chem., 277, 6874-6880.
[Wadhwa 2005] Wadhwa, R.; Takano, S.; Kaur, K.; Aida, S.; Yaguchi, T.; Kaul, Z.; Hirano, T.; Taira, K.; Kaul, S.C. Identification and characterization of molecular interactions between mortalin/mtHsp70 and HSP60 (2005), Biochem. J., 391, 185-190.
[Mokranjac 2005a] Mokranjac, D.; Neupert, W. Protein import into mitochondria (2005), Biochem. Soc. Trans., 33, 1019-1023.
[Mokranjac 2006] Mokranjac, D.; Bourenkov, G.; Hell, K.; Neupert, W.; Groll, M. Structure and function of Tim14 and Tim16, the J and J-like components of the mitochondrial protein import motor (2006), EMBO J., 25, 4675-4685.
[Yamamoto 2005] Yamamoto, H.; Momose, T.; Yatsukawa, Y.; Ohshima, C.; Ishikawa, D.; Sato, T.; Tamura, Y.; Ohwa, Y.; Endo, T. Identification of a novel member of yeast mitochondrial Hsp70-associated motor and chaperone proteins that facilitates protein translocation across the inner membrane (2005), FEBS Lett., 579, 507-511.
[Li 2005] Li, H.M.; Niki, T.; Taira, T.; Iguchi-Ariga, S.M.; Ariga, H. Association of DJ-1 with chaperones and enhanced association and colocalization with mitochondrial Hsp70 by oxidative stress (2005), Free Radic. Res., 39, 1091-1099.
[Regoes 2005] Regoes, A.; Zourmpanou, D.; Leon-Avila, G.; van der Giezen, M.; Tovar, J.; Hehl, A.B. Protein import, replication, and inheritance of a vestigial mitochondrion (2005), J. Biol. Chem., 280, 30557-30563.
[Meier 2005] Meier, S.; Neupert, W.; Herrmann, J.M. Conserved N-terminal negative charges in the Tim17 subunit of the TIM23 translocase play a critical role in the import of preproteins into mitochondria (2005), J. Biol. Chem., 280, 7777-7785.
[Sherman 2006] Sherman, E.L.; Taylor, R.D.; Go, N.E.; Nargang, F.E. Effect of mutations in Tom40 on stability of the translocase of the outer mitochondrial membrane (TOM) complex, assembly of Tom40, and import of mitochondrial preproteins (2006), J. Biol. Chem., 281, 22554-22565.
[Bhangoo 2007] Bhangoo, M.K.; Tzankov, S.; Fan, A.C.; Dejgaard, K.; Thomas, D.Y.; Young, J.C. Multiple 40-kDa heat-shock protein chaperones function in Tom70-dependent mitochondrial import (2007), Mol. Biol. Cell, 18, 3414-3428.
[Zhai 2008] Zhai, P.; Stanworth, C.; Liu, S.; Silberg, J.J. The human escort protein Hep binds to the ATPase domain of mitochondrial hsp70 and regulates ATP hydrolysis (2008), J. Biol. Chem., 283, 26098-26106.
[Yamano 2008] Yamano, K.; Kuroyanagi-Hasegawa, M.; Esaki, M.; Yokota, M.; Endo, T. Step-size analyses of the mitochondrial Hsp70 import motor reveal the Brownian ratchet in operation (2008), J. Biol. Chem., 283, 27325-27332.
[Bertelsen 2009] Bertelsen, E.B.; Chang, L.; Gestwicki, J.E.; Zuiderweg, E.R. Solution conformation of wild-type E. coli Hsp70 (DnaK) chaperone complexed with ADP and substrate (2009), Proc. Natl. Acad. Sci. USA, 106, 8471-8476.
[Hong 2009] Hong, W.; Chen, L.; Liu, Y.; Gao, W. ATP hydrolysis is essential for Bag-1M-mediated inhibition of the DNA binding by the glucocorticoid receptor (2009), Biochem. Biophys. Res. Commun., 390, 77-81.
[Goswami 2010] Goswami, A.V.; Chittoor, B.; DSilva, P. Understanding the functional interplay between mammalian mitochondrial Hsp70 chaperone machine components (2010), J. Biol. Chem., 285, 19472-19482.
[Latijnhouwers 2010] Latijnhouwers, M.; Xu, X.M.; Moller, S.G. Arabidopsis stromal 70-kDa heat shock proteins are essential for chloroplast development (2010), Planta, 232, 567-578.
[Liu 2010] Liu, Y.; Gierasch, L.M.; Bahar, I. Role of Hsp70 ATPase domain intrinsic dynamics and sequence evolution in enabling its functional interactions with NEFs (2010), PLoS Comput. Biol., 6, e1000931.
[Nickel 2019] Nickel, C.; Horneff, R.; Heermann, R.; Neumann, B.; Jung, K.; Soll, J.; Schwenkert, S. Phosphorylation of the outer membrane mitochondrial protein OM64 influences protein import into mitochondria (2019), Mitochondrion, 44, 93-102 .
[Yanoma 2017] Yanoma, T.; Ogata, K.; Yokobori, T.; Ide, M.; Mochiki, E.; Toyomasu, Y.; Yanai, M.; Kogure, N.; Kimura, A.; Suzuki, M.; Nakazawa, N.; Bai, T.; Oyama, T.; Asao, T.; Shirabe, K.; Kuwano, H. Heat shock-induced HIKESHI protects cell viability via nuclear translocation of heat shock protein 70 (2017), Oncol. Rep., 38, 1500-1506 .